Impg2: innate immunity interactions
Curated in InnateDB. Organism: Mus musculus.

- Impg2 interacts with Ppp2ca (physical association). pull down, fibroblast, embryonic fibroblast cell line, PMID 17163575